Biosynthesis of peptidoglycan

Organism: Bacillus subtilis 168
Source: SubtiWiki functional category

Genes and their functions:
- alr (BSU_04640): peptidoglycan biosynthesis
   product: alanine racemase
   EC: 5.1.1.1
   reaction: L-alanine => D-alanine (according to UniProt)
   essential: yes
- amj (BSU_04230): export of lipid II
   product: lipid II flippase
   localization: cell membrane (according to UniProt)
- asd (BSU_16750): biosynthesis of threonine, lysine, dipicolic acid, peptidoglycan
   product: aspartate-semialdehyde dehydrogenase
   EC: 1.2.1.11
   reaction: L-aspartate 4-semialdehyde + NADP+ + phosphate => 4-phospho-L-aspartate + H+ + NADPH (according to UniProt)
   modification: phosphorylation on Ser-98 AND Tyr-146 [PMID 17218307]
   essential: yes
- dapA (BSU_16770): biosynthesis of lysine and peptidoglycan
   product: dihydrodipicolinate synthase
   EC: 4.2.1.52
   reaction: L-aspartate 4-semialdehyde + pyruvate => (2S,4S)-4-hydroxy-2,3,4,5-tetrahydrodipicolinate + H+ + H2O (according to UniProt)
   localization: cytoplasm (according to Swiss-Prot)
   essential: yes
- dapB (BSU_22490): biosynthesis of lysine and peptidoglycan
   product: dihydrodipicolinate reductase (NADPH)
   EC: 1.3.1.26
   reaction: (S)-2,3,4,5-tetrahydrodipicolinate + H2O + NAD+ => (2S,4S)-4-hydroxy-2,3,4,5-tetrahydrodipicolinate + H+ + NADH (according to UniProt); (S)-2,3,4,5-tetrahydrodipicolinate + H2O + NADP+ => (2S,4S)-4-hydroxy-2,3,4,5-tetrahydrodipicolinate + H+ + NADPH (according to UniProt)
   cofactors: NADP+
   essential: yes
- dapF (BSU_32170): biosynthesis of lysine and peptidoglycan
   product: diaminopimelate epimerase
   EC: 5.1.1.7
   reaction: LL-2,6-diaminoheptanedioate => meso-2,6-diaminopimelate (according to UniProt)
   localization: cytoplasm (according to Swiss-Prot)
   essential: yes
- dapG (BSU_16760): biosynthesis of lysine and peptidoglycan
   product: aspartokinase I (alpha and beta subunits)
   EC: 2.7.2.4
   reaction: ATP + L-aspartate => 4-phospho-L-aspartate + ADP (according to UniProt)
   effectors: inhibited by diaminopimelic acid [PMID 2152900]
   essential: yes
- dat (BSU_09670): peptidoglycan precursor biosynthesis
   product: D-alanine aminotransferase
   EC: 2.6.1.21
   reaction: 2-oxoglutarate + D-alanine => D-glutamate + pyruvate (according to UniProt)
   cofactors: PLP (according to UniProt)
- ddl (BSU_04560): peptidoglycan precursor biosynthesis
   product: D-alanine-D-alanine ligase
   EC: 6.3.2.4
   reaction: ATP + 2 D-alanine => ADP + phosphate + D-alanyl-D-alanine (according to UniProt)
   localization: cytoplasm (according to Swiss-Prot)
   essential: yes
- gcaD (BSU_00500): cell wall metabolism
   product: bifunctional N-acetylglucosamine-1-phosphate
   EC: 2.7.7.23
   reaction: acetyl-CoA + α-D-glucosamine 1-phosphate => CoA + H+ + N-acetyl-α-D-glucosamine 1-phosphate (according to UniProt); H+ + N-acetyl-α-D-glucosamine 1-phosphate + UTP => diphosphate + UDP-N-acetyl-α-D-glucosamine (according to UniProt)
   localization: cytoplasm (according to Swiss-Prot)
   essential: yes
- glmM (BSU_01770): cell wall synthesis, control of c-di-AMP synthesis
   product: phosphoglucosamine mutase, required for cell wall synthesis
   EC: 5.4.2.10
   reaction: D-glucosamine 6-phosphate => α-D-glucosamine 1-phosphate (according to UniProt); inhibition of cdaA activity ([PMID 34678313]) under conditions of osmotic stress (demonstrated in L. monocytogenes ) [PMID 32250026]
   modification: phosphorylation on Ser-100 [PMID 17218307, 17726680, 20097688], this is an autophosphorylation [PMID 20097688]
   essential: yes
- glmR (BSU_34760): regulation of carbon partitioning between central metabolism and peptidoglycan biosynthesis, localization of PBP1
   product: activator of glmS activity
   reaction: GlcNAc-1P + UTP => UDP-N-acetylglucosamine [PMID 36939339]; stimulates glmS activity to facilitate the diversion of carbon from fructose-6-phosphate to peptidoglycan synthesis [PMID 32994436, 30248093]; interacts with yvcJ to facilitate genetic transformation [PMID 32994436]
   effectors: binds UDP-GlcNAc [PMID 28646159], this prevents the interaction with glmS and stimulates interaction with yvcJ [PMID 32994436, 30248093]
   localization: localized as a helical-like pattern [PMID 25012659, 21320184]
- glmS (BSU_01780): cell wall synthesis
   product: glutamine-fructose-6-phosphate transaminase
   EC: 2.6.1.16
   reaction: D-fructose-6-phosphate + L-glutamine => D-glucosamine-6-phosphate + L-glutamate (according to UniProt)
   effectors: activity is stimulated by interaction with  glmR [PMID 32994436, 30248093]
   localization: cytoplasm (according to Swiss-Prot)
   essential: yes
- ldcB (BSU_19620): cell wall synthesis
   product: LD-carboxypeptidase
   reaction: trimming of cell wall peptides (tetrapeptides to tripeptides) wit concomitant release of D-ala [PMID 24909784]
   cofactors: Zn2+ [PMID 24909784]
   localization: extracellular (signal peptide) [PMID 18957862]
- ldt (BSU_14040): cell wall biosynthesis
   product: L,D-transpeptidase
   localization: spore wall (according to Swiss-Prot)
- mraY (BSU_15190): peptidoglycan precursor biosynthesis
   product: phospho-N-acetylmuramoyl-pentapeptide-transferase (meso-2,6-diaminopimelate)
   EC: 2.7.8.13
   reaction: di-trans,octa-cis-undecaprenyl phosphate + UDP-N-acetyl-α-D-muramoyl-L-alanyl-γ-D-glutamyl-L-lysyl-D-alanyl-D-alanine => Mur2Ac(oyl-L-Ala-γ-D-Glu-L-Lys-D-Ala-D-Ala)-diphospho-di-trans,octa-cis-undecaprenol + UMP (according to UniProt)
   localization: cell membrane (according to UniProt); forms banded patterns along the length of the cell, this pattern formation depends on mreB [PMID 20233306]
   essential: yes
- murAA (BSU_36760): peptidoglycan precursor biosynthesis
   product: UDP-N-acetylglucosamine 1-carboxyvinyltransferase
   EC: 2.5.1.7
   reaction: phosphoenolpyruvate + UDP-N-acetyl-α-D-glucosamine => phosphate + UDP-N-acetyl-3-O-(1-carboxyvinyl)-α-D-glucosamine (according to UniProt)
   localization: cytoplasm (according to Swiss-Prot); division septa [PMID 36649910]
   essential: yes
- murAB (BSU_37100): peptidoglycan precursor biosynthesis
   product: UDP-N-acetylglucosamine 1-carboxyvinyltransferase
   EC: 2.5.1.7
   reaction: phosphoenolpyruvate + UDP-N-acetyl-α-D-glucosamine => phosphate + UDP-N-acetyl-3-O-(1-carboxyvinyl)-α-D-glucosamine(according to UniProt)
   localization: cytoplasm (according to Swiss-Prot)
- murB (BSU_15230): peptidoglycan precursor biosynthesis
   product: UDP-N-acetylenolpyruvoylglucosamine reductase
   EC: 1.1.1.158
   reaction: NADP+ + UDP-N-acetyl-α-D-muramate => H+ + NADPH + UDP-N-acetyl-3-O-(1-carboxyvinyl)-α-D-glucosamine (according to UniProt)
   cofactors: FAD (according to UniProt)
   localization: forms banded patterns along the length of the cell, this pattern formation depends on mreB [PMID 20233306]
   essential: yes
- murC (BSU_29790): peptidoglycan precursor biosynthesis
   product: UDP-N-acetylmuramoyl-L-alanine synthetase
   EC: 6.3.2.8
   reaction: ATP + L-alanine + UDP-N-acetyl-α-D-muramate => ADP + H+ + phosphate + UDP-N-acetyl-α-D-muramoyl-L-alanine (according to UniProt)
   localization: cytoplasm (Homogeneous) [PMID 16479537]; forms banded patterns along the length of the cell, this pattern formation depends on mreB [PMID 20233306]
   essential: yes
- murD (BSU_15200): peptidoglycan precursor biosynthesis
   product: UDP-N-acetylmuramoyl-L-alanyl-D-glutamate synthetase
   EC: 6.3.2.9
   reaction: ATP + D-glutamate + UDP-N-acetyl-α-D-muramoyl-L-alanine => ADP + H+ + phosphate + UDP-N-acetyl-α-D-muramoyl-L-alanyl-D-glutamate (according to UniProt)
   localization: cytoplasm (according to Swiss-Prot)
   essential: yes
- murE (BSU_15180): peptidoglycan precursor biosynthesis
   product: UDP-N-acetylmuramoyl-L-alanyl-D-glutamyl-meso-2,6-diaminopimelate synthetase
   EC: 6.3.2.13
   reaction: ATP + meso-2,6-diaminopimelate + UDP-N-acetyl-α-D-muramoyl-L-alanyl-D-glutamate => ADP + H+ + phosphate + UDP-N-acetyl-α-D-muramoyl-L-alanyl-γ-D-glutamyl-meso-diaminopimelate (according to UniProt)
   localization: forms banded patterns along the length of the cell, this pattern formation depends on mreB [PMID 20233306]
   essential: yes
- murF (BSU_04570): peptidoglycan precursor biosynthesis
   product: UDP-N-acetylmuramoyl-L-alanyl-D-glutamyl-meso-2,6- diaminopimeloyl-D-alanyl-D-alanine synthetase
   EC: 6.3.2.10
   reaction: ATP + D-alanyl-D-alanine + UDP-N-acetyl-α-D-muramoyl-L-alanyl-γ-D-glutamyl-L-lysine => ADP + H+ + phosphate + UDP-N-acetyl-α-D-muramoyl-L-alanyl-γ-D-glutamyl-L-lysyl-D-alanyl-D-alanine (according to UniProt)
   localization: cytoplasm (according to Swiss-Prot); forms banded patterns along the length of the cell, this pattern formation depends on mreB [PMID 20233306]
   essential: yes
- murG (BSU_15220): peptidoglycan precursor biosynthesis
   product: UDP-N-acetylglucosamine-N-acetylmuramyl-(pentapeptide)pyrophosphoryl-undecaprenol N-acetylglucosamine transferase
   EC: 2.4.1.227
   reaction: converts lipid I to lipid II by attaching GlcNAc to the bactoprenol carrier-conjugated UDP-N-acetylmuramic acid (UDP-MurNAc) pentapeptide molecule; Mur2Ac(oyl-L-Ala-γ-D-Glu-L-Lys-D-Ala-D-Ala)-diphospho-di-trans,octa-cis-undecaprenol + UDP-N-acetyl-α-D-glucosamine => β-D-GlcNAc-(1→4)-Mur2Ac(oyl-L-Ala-γ-D-Glu-L-Lys-D-Ala-D-Ala)-diphospho-di-trans,octa-cis-undecaprenol + H+ + UDP (according to UniProt)
   effectors: activity during sporulation is stimulated by spoVK [PMID 39405354]
   localization: peripheral membrane protein [PMID 24706874]; associates with membrane areas of increased fluidity [PMID 27791134]; in the presence of daptomycin, MurG delocalizes from the membrane to the cytoplasm [PMID 27791134]; forms banded patterns along the length of the cell, this pattern formation depends on mreB [PMID 17880425]; division septa [PMID 36649910]
   essential: yes
- murJ (BSU_30050): export of lipid II
   product: lipid II flippase
   localization: cell membrane (according to UniProt)
- patA (BSU_14000): biosynthesis of lysine and peptidoglycan
   product: aminotransferase
   EC: 2.6.1.-
   reaction: N-acetyl-2-amino-6-ketopimelate - N-acetyl-L,L-2,6-diaminopimelate [PMID 24261876]; 2-oxoglutarate + N-acetyl-LL-2,6-diaminoheptanedioate => L-2-acetamido-6-oxoheptanedioate + L-glutamate (according to UniProt)
   cofactors: PLP
   localization: cytoplasm (according to Swiss-Prot)
   essential: yes
- pgcA (BSU_09310): interconversion of glucose 6-phosphate and alpha-glucose 1-phosphate
   product: alpha-phosphoglucomutase
   EC: 5.4.2.2
   reaction: α-D-glucose 1-phosphate => α-D-glucose 6-phosphate (according to UniProt); D-glucosamine 6-phosphate => α-D-glucosamine 1-phosphate (secondary activity, this activity is increased by a G47S mutation) [PMID 31589605]
   modification: phosphorylated on ser/ thr/ tyr [PMID 16493705], [PMID 17726680]
- racE (BSU_28390): peptidoglycan precursor biosynthesis
   product: glutamate racemase
   EC: 5.1.1.3
   reaction: L-glutamate => D-glutamate (according to UniProt)
   essential: yes
- spoVB (BSU_27670): spore cortex peptidoglycan synthesis
   product: sporulation-specific MurJ family lipid II flippase
   localization: cell membrane (according to UniProt)
- spoVE (BSU_15210): spore cortex peptidoglycan synthesis
   product: SEDS family peptidoglycan glycosyltransferase
   localization: integral membrane protein, forespore [PMID 17981970]
- uptA (BSU_18190): recycling of undecaprenyl phosphate for peptidoglycan and teichoic acid biosynthesis
   product: undecaprenyl phosphate transporter A
   reaction: flips surface-exposed undecaprenyl phosphate to the cytoplasmic side [PMID 36450357]
   localization: cell membrane [PMID 36450357]
- walJ (BSU_40370): coordination of cell division with DNA replication
   product: 5'-3' double-stranded DNA exonuclease
   EC: 3.-.-.-
   reaction: 5'-3' exonuclease activity at the 5' termini and at nicks of double-stranded DNA [PMID 23491602]; the enzymatic activity of WalJ directly or indirectly affects cell wall metabolism and is required for accurate coordination of cell division with DNA replication [PMID 21169496]
   cofactors: Mn(II) [PMID 23491602]
- yabM (BSU_00570): alternate pathway for peptidoglycan strand synthesis
   reaction: may function in a previously observed alternate pathway for peptidoglycan strand synthesis [PMID 19648239]
   localization: cell membrane (according to UniProt)
- yciB (BSU_03350): unknown
   product: putative L,D-transpeptidase
   localization: lipoprotein, cell membrane at the cell poles [PMID 20013255]
- ykuQ (BSU_14180): biosynthesis of lysine and peptidoglycan
   product: tetrahydrodipicolinate acetylase
   EC: 2.3.1.89
   reaction: (S)-2,3,4,5-tetrahydrodipicolinate + acetyl-CoA + H2O => CoA + L-2-acetamido-6-oxoheptanedioate (according to UniProt)
   essential: yes
- ykuR (BSU_14190): biosynthesis of lysine and peptidoglycan
   product: N-acetyl-diaminopimelate deacetylase
   EC: 3.5.1.47
   reaction: N-acetyl-LL-2,6-diaminopimelate + H2O -→ acetate + LL-2,6-diaminopimelate [PMID 24261876]
   localization: forms uniformly distributed foci in the cytoplasm [PMID 24261876]
   essential: yes
- ylmD (BSU_15370): quality control to maintain composition and integrity of peptidoglycan
   product: peptidoglycan-editing factor
- yrpC (BSU_26810): peptidoglycan precursor biosynthesis
   product: glutamate racemase
   EC: 5.1.1.3
   reaction: L-glutamate => D-glutamate (according to UniProt)

Parent categories: Cellular processes > Cell envelope and cell division > Cell wall synthesis
